FKBP2 (FK506 binding protein 2, 13kDa)
Signalling relations curated in SPIKE. Organism: Homo sapiens.

- Interacts with: UBQLN4 (IP) [PMID 16713569]; BAG6 (IP) [PMID 16169070, 16713569]; EPB41L2 (IP) [PMID 16713569]; ARFGEF1 (IP) [PMID 16713569]